EC 3.1.4.1: phosphodiesterase I (BRENDA) (part 3 of 11)
Reaction: [nucleotide]n + H2O = [nucleotide]m + Nucleotide

Substrates and products (continued):
- bis(4-nitrophenyl)phosphate + H2O -> 4-nitrophenyl phosphate + 4-nitrophenol; Arabidopsis thaliana [Spaeth 2007]
- bis(p-nitrophenyl) phosphate + H2O -> ?; Bos taurus, Homo sapiens, Physarum polycephalum, Lupinus luteus, Halobacterium salinarum, Avena sativa, Daucus carota, Flammulina velutipes [Kanno 1989, Ito 1987, Robinson 1986, Jakubowski 1983, Fitt 1979, Hawley 1983, Hawley 1984, Kelly 1977, Udvardy 1970, Wilson 1975, Kurosawa 1984]
- bis-4-nitrophenyl phosphate + H2O -> 4-nitrophenol + 4-nitrophenyl phosphate; Xanthomonas axonopodis [Lassila 2008]
- bis-ethylene glycolyl-oligonucleotide + H2O -> ? (different sequences of the oligonucleotides, overview. The enzyme catalyzes the cleavage of the synthetic analogue of the apurinic/apyrimidinic site); Homo sapiens [Lebedeva 2013]
- bis-p-nitrophenyl phosphate + H2O -> p-nitrophenol + p-nitrophenyl phosphate; Hordeum vulgare, Escherichia coli, Methanocaldococcus jannaschii [Deoda 2003, Kuznetsova 2005, Chen 2004]
- bis-p-nitrophenyl phosphate + H2O -> p-nitrophenol + p-nitrophenyl phosphate (product: processive two-step mechanism); Acetivibrio thermocellus [Keppetipola 2007]
- bis-p-nitrophenyl phosphate + H2O -> p-nitrophenyl phosphate + nitrophenol; Hordeum vulgare, Escherichia coli [Dhule 2006, Miller 2007]
- cAMP + H2O -> ?; Bos taurus [Kelly 1977]
- cAMP + H2O -> ? (incubated with or without 0.2 mM CaCl2, 10 mU calmodulin, and PDE1 inhibitor vinpocetin, 30°C, pH 7.5); Homo sapiens [Shimizu 2009]
- CDP-choline + H2O -> ?; Aspergillus niger [Fujimoto 1977]
- CpU + H2O -> 5'-UMP + cytidine; Lactobacillus acidophilus [Sabatini 1969]
- cyclic 3',5'-mononucleotides + H2O -> mononucleoside 5'-phosphate (3',5'-cAMP, slowly); Bos taurus [Kelly 1977]
- cyclic 3',5'-mononucleotides + H2O -> mononucleoside 5'-phosphate (PC-1); Mus musculus, Homo sapiens [Belli 1993, Belli 1994]
- cyclic 3',5'-mononucleotides + H2O -> mononucleoside 5'-phosphate (PDE1 inhibitory activity assays); Bos taurus [Laddha 2009]
- cyclic 3',5'-mononucleotides + H2O -> mononucleoside 5'-phosphate (cyclic AMP: not a substrate); Flammulina velutipes [Kurosawa 1984]
- cyclic 3',5'-mononucleotides + H2O -> mononucleoside 5'-phosphate (phosphodiester bonds); Homo sapiens, Mus musculus [Ito 1987, Belli 1993, Belli 1994]
- cyclic 3',5'-mononucleotides + H2O -> mononucleoside 5'-phosphate (slowly); Sus scrofa [Razzell 1961b]
- cytidylyl-3',5'-adenosine + H2O -> ? (FS-44: bifunctional enzyme: cyclic-ribonucleotide phosphomutase-5'-phosphodiesterase); Aspergillus niger [Chohnan 1994]
- diadenosine 5',5'''-P1,P3-triphosphate + H2O -> AMP + ADP; Lupinus luteus, Homo sapiens, Rattus norvegicus [Jakubowski 1983, Luthje 1985, Cameselle 1984]
- diadenosine diphosphate + H2O -> ?; Lupinus luteus [Jakubowski 1983]
- diadenosine polyphosphate + H2O -> AMP + adenosine polyphosphate-1; Homo sapiens [Picher 2000]
- diethenoadenosine polyphosphate + H2O -> ethenoadenosine 5'-monophosphate + ethenoadenosine (n-1)5'-polyphosphate; Rattus norvegicus [Asensio 2007]
- diguanosine 5',5'''-P1,P4-tetraphosphate + H2O -> ?; Rattus norvegicus [Cameselle 1984]
- dinucleoside monophosphates + H2O -> mononucleoside 5'-phosphate; Rattus norvegicus, Aspergillus niger, Lactobacillus acidophilus [Futai 1967, Chohnan 1994, Sabatini 1969]
- dinucleoside monophosphates + H2O -> mononucleoside 5'-phosphate (2'-5' linkage); Aspergillus niger [Fujimoto 1977]
- dinucleoside monophosphates + H2O -> mononucleoside 5'-phosphate (3'-5' linkage); Homo sapiens, Aspergillus niger [Ito 1987, Fujimoto 1977]
- dinucleoside monophosphates + H2O -> mononucleoside 5'-phosphate (no specificity toward bases or sugars); Aspergillus niger [Fujimoto 1977]
- dinucleoside polyphosphate + H2O -> ?; Physarum polycephalum, Lupinus luteus [Robinson 1986, Jakubowski 1983]
- dinucleoside tetraphosphate + H2O -> ?; Rattus norvegicus [Cameselle 1984]
- dinucleotides + H2O -> ?; Homo sapiens, Flammulina velutipes [Luthje 1985, Kurosawa 1984]
- dinucleotides + H2O -> ? (3'-hydroxyl-terminated 3'-5'and 2'-5' linkage without specificity toward bases or sugars); Aspergillus niger [Fujimoto 1977, Chohnan 1994]
- DNA + H2O -> DNA(n-1) + 2'-deoxynucleoside 5'-phosphate; Lupinus luteus, Halobacterium salinarum, Rattus norvegicus, Beta vulgaris, Hordeum vulgare, Nicotiana tabacum, Avena sativa, Daucus carota, Mus musculus [Jakubowski 1983, Fitt 1979, Stefanovic 1995, Wilson 1975, Hatch 2009]
- DNA + H2O -> DNA(n-1) + 2'-deoxynucleoside 5'-phosphate (PC-1); Mus musculus, Homo sapiens [Belli 1993, Belli 1994]
- DNA + H2O -> DNA(n-1) + 2'-deoxynucleoside 5'-phosphate (denatured DNA. Native DNA is resistant); Beta vulgaris, Hordeum vulgare, Avena sativa [Lerch 1972, Wang 1993, Udvardy 1970]
- DNA + H2O -> DNA(n-1) + 2'-deoxynucleoside 5'-phosphate (enzyme hydolyzes single-stranded DNA more preferentially than double-stranded DNA, the enzyme also hydrolyzes nicked superhelical covalently closed circular phiX174RFI DNA to yield first open circular DNA and then linear DNA); Homo sapiens [Ito 1987, Maruyama 1993b]
- DNA + H2O -> DNA(n-1) + 2'-deoxynucleoside 5'-phosphate (enzyme hydrolyzes single-stranded DNA, no activity with double-stranded DNA); Daucus carota, Mus musculus, Homo sapiens [Harvey 1970, Belli 1993, Belli 1994]
- DNA + H2O -> DNA(n-1) + 2'-deoxynucleoside 5'-phosphate (heat-denatured: very slowly, native DNA is not hydrolyzed); Rattus norvegicus [Futai 1967]
- DNA + H2O -> DNA(n-1) + 2'-deoxynucleoside 5'-phosphate (immobilized enzyme: not a substrate); Penicillium sp. [Keller 1987]
- DNA + H2O -> DNA(n-1) + 2'-deoxynucleoside 5'-phosphate (native and denatured DNA); Lactobacillus acidophilus [Sabatini 1969]
- downstream cleavage product-RNA + H2O -> ?; Mus musculus [Yang 2009]
- FAD + H2O -> AMP + FMN; Lupinus luteus [Jakubowski 1983]
- GDP-mannose + H2O -> ?; Sus scrofa [Razzell 1963]
- GTP + H2O -> ?; Homo sapiens [Maruyama 1993b]
- guanylyl-3',5'-adenosine + H2O -> ? (FS-44: bifunctional enzyme: cyclic-ribonucleotide phosphomutase-5'-phosphodiesterase); Aspergillus niger [Chohnan 1994]
- methyl 4-nitrophenyl phosphorothioate + H2O -> ?; Xanthomonas axonopodis [Lassila 2008]
- NAD+ + H2O -> 5'-AMP + NMN; Rattus norvegicus, Homo sapiens, Lupinus luteus, Beta vulgaris, Flammulina velutipes [Futai 1967, Ito 1987, Jakubowski 1983, Lerch 1972, Luthje 1985, Yano 1985, Kurosawa 1984]
- NAD+ + H2O -> 5'-AMP + NMN (calf); Bos taurus [Kelly 1975]
- NAD+ + H2O -> 5'-AMP + NMN (pyrophosphatase activity); Daucus carota, Rattus norvegicus [Harvey 1970, Stefanovic 1995]
- NAD+ + H2O -> 5'-AMP + NMN (slowly); Bos taurus [Kelly 1977]
- NADP+ + H2O -> NAD+ + phosphate; Physarum polycephalum, Lupinus luteus [Robinson 1986, Jakubowski 1983]
- oligonucleotides + H2O -> oligonucleotides(n-1) + 5'-mononucleotides; Aspergillus niger, Beta vulgaris, Rattus norvegicus, Lactobacillus acidophilus, Lactobacillus acidophilus R26, Flammulina velutipes [Fujimoto 1977, Lerch 1972, Chohnan 1994, Stefanovic 1995, Sabatini 1969, Yano 1985, Kurosawa 1984]
- oligonucleotides + H2O -> oligonucleotides(n-1) + 5'-mononucleotides (PC-1); Mus musculus, Homo sapiens [Belli 1993, Belli 1994]
- oligonucleotides + H2O -> oligonucleotides(n-1) + 5'-mononucleotides (specific for 3'-5'-direction from the 3'-hydroxyl terminal in a stepwise manner); Rattus norvegicus, Homo sapiens, Daucus carota, Sus scrofa, Hordeum vulgare [Futai 1967, Sakura 1998, Ito 1987, Harvey 1970, Razzell 1961b, Wang 1993, Razzell 1963]
- p-nitrophenyl 5'-thymidine monophosphate + H2O -> 5'-TMP + p-nitrophenol; Methanocaldococcus jannaschii [Chen 2004]
- p-nitrophenyl 5'-thymidine monophosphate + H2O -> p-nitrophenol + 5'-thymidine monophosphate; Escherichia coli, Rattus norvegicus [Kuznetsova 2005, Fuerstenau 2006, Henz 2007]
- p-nitrophenyl chloromethylphosphonate + H2O -> p-nitrophenol + chloromethylphosphonic acid; Bos taurus [Kelly 1977]
- p-nitrophenyl ethyl phosphate + H2O -> p-nitrophenol + ethyl hydrogen phosphate; Rhizobium leguminosarum [Jonas 2008]
- p-nitrophenyl methylphosphonate + H2O -> p-nitrophenol + methylphosphonic acid; Bos taurus [Kelly 1977]
- p-nitrophenyl phenylphosphonate + H2O -> p-nitrophenol + benzenephosphonic acid; Bos taurus, Physarum polycephalum, Mus musculus, Homo sapiens [Kanno 1989, Robinson 1986, Hawley 1983, Hawley 1984, Belli 1993, Belli 1994, Kelly 1975, Kelly 1977]
- p-nitrophenyl phenylphosphonate + H2O -> p-nitrophenol + phenylphosphonic acid; Rhizobium leguminosarum [Jonas 2008]
- p-nitrophenylphosphorylcholine + H2O -> p-nitrophenol + phosphorylcholine; Escherichia coli, Methanocaldococcus jannaschii [Kuznetsova 2005, Chen 2004]
- p-nitrophenylthymidine 5'-phosphate + H2O -> 5'-TMP + p-nitrophenol; Homo sapiens, Bos taurus, Mus musculus, Physarum polycephalum, Lupinus luteus, Halobacterium salinarum, Aspergillus niger, Beta vulgaris, Daucus carota, Rattus norvegicus, Sus scrofa, Hordeum vulgare, Avena sativa, Lactobacillus acidophilus, Lactobacillus acidophilus R26 [Sakura 1998, Kanno 1989, Fukazawa 1988, Fukazawa 1985, Robinson 1986, Jakubowski 1983, Fitt 1979, Fujimoto 1977, Lerch 1972, Harvey 1970, Razzell 1961a, Razzell 1961b, Hawley 1983, Hawley 1984, Wang 1993, Maruyama 1993b, Stefanovic 1995, Luthje 1985, Kelly 1975, Kelly 1977, Udvardy 1970, Sabatini 1969, Razzell 1963, Yano 1985, Wilson 1975]
- p-nitrophenylthymidine 5'-phosphate + H2O -> 5'-TMP + p-nitrophenol; further papers [Cameselle 1984, Ruecker 2007]
- p-nitrophenylthymidine 5'-phosphate + H2O -> 5'-TMP + p-nitrophenol (PC-1); Rattus norvegicus [Uriarte 1995]
- P1,P4-bis(5'-uridyl) tetraphosphate + H2O -> UMP + uridine 5'-triphosphate; Homo sapiens [Picher 2000]
- phosphonate ester + H2O -> ?; Bos taurus [Kelly 1977]
- poly A + H2O -> 5'-AMP; Homo sapiens, Beta vulgaris, Avena sativa [Ito 1987, Lerch 1972, Udvardy 1970]
- poly C + H2O -> 5'-CMP; Beta vulgaris, Avena sativa [Lerch 1972, Udvardy 1970]
- poly d(A-T)2 + H2O -> ?; Daucus carota [Harvey 1970]
- poly G + H2O -> 5'-GMP; Homo sapiens [Ito 1987]
- poly U + H2O -> 5'-UMP; Homo sapiens, Beta vulgaris, Avena sativa [Ito 1987, Lerch 1972, Udvardy 1970]
- poly(I) + H2O -> 5'-IMP; Beta vulgaris [Lerch 1972]
- poly(I) + H2O -> 5'-IMP (slowly); Avena sativa [Udvardy 1970]
- polymer synthesized from NAD+ + H2O -> ? (chain length 27-30); Rattus norvegicus [Futai 1967]
- polynucleotides + H2O -> polynucleotides(n-1) + 5'-mononucleotides; Beta vulgaris, Lactobacillus acidophilus, Lactobacillus acidophilus R26 [Lerch 1972, Sabatini 1969]
- polynucleotides + H2O -> polynucleotides(n-1) + 5'-mononucleotides (PC-1); Mus musculus, Homo sapiens [Belli 1993, Belli 1994]
- polynucleotides + H2O -> polynucleotides(n-1) + 5'-mononucleotides (specific for 3'-5'-direction from the 3'-hydroxyl terminal in a stepwise manner); Homo sapiens, Daucus carota, Hordeum vulgare, Rattus norvegicus, Avena sativa, Beta vulgaris, Nicotiana tabacum [Ito 1987, Harvey 1970, Wang 1993, Stefanovic 1995, Udvardy 1970, Wilson 1975]
- polynucleotides + H2O -> polynucleotides(n-1) + 5'-mononucleotides (very slowly); Rattus norvegicus [Futai 1967]
- RNA + H2O -> 5'-GMP + 5'-AMP + ?; Hordeum vulgare [Deoda 2003]
- RNA + H2O -> RNA(n-1) + nucleoside 5'-phosphate; Homo sapiens, Penicillium sp., Beta vulgaris, Daucus carota, Hordeum vulgare, Nicotiana tabacum, Avena sativa [Ito 1987, Keller 1987, Lerch 1972, Harvey 1970, Wang 1993, Wilson 1975]
- RNA + H2O -> RNA(n-1) + nucleoside 5'-phosphate (PC-1); Mus musculus, Homo sapiens [Belli 1993, Belli 1994]
- RNA + H2O -> RNA(n-1) + nucleoside 5'-phosphate (RNase J1 activity is sensitive to the phosphorylation state of the 5'-end, with severalfold greater activity observed with monophosphorylated or hydroxylated 5'-ends than with triphosphorylated 5'-ends); Bacillus subtilis, Bacillus subtilis BG581 [Deikus 2008]
- RNA + H2O -> RNA(n-1) + nucleoside 5'-phosphate (calf, only single-stranded portion of tRNA from 3'-OH end); Bos taurus [Kelly 1975]
- RNA + H2O -> RNA(n-1) + nucleoside 5'-phosphate (highly polymerized RNA: hydrolyzed at medium speed, single-stranded RNA: slowly, tRNA: not a substrate); Avena sativa [Udvardy 1970]
- RNA + H2O -> RNA(n-1) + nucleoside 5'-phosphate (very slowly); Rattus norvegicus [Futai 1967]
- thymidine 5'-monophosphate p-nitrophenylester + H2O -> ? + phosphate; Homo sapiens [Picher 2000]
- thymidine 5'-monophosphate p-nitrophenylester + H2O -> p-nitrophenol + TMP; Rattus norvegicus [Garcia-Nieto 2001]
- thymidine 5'-triphosphate + H2O -> ?; Bos taurus [Culp 1985]
- TpT + H2O + H2O -> 5'-TMP + thymidine (calf); Bos taurus [Kelly 1975]
- U(pU)6 + H2O -> ?; Lactobacillus acidophilus [Sabatini 1969]
- UDP-glucose + H2O -> glucose-1-phosphate + 5'-UMP; Sus scrofa, Flammulina velutipes [Razzell 1963, Kurosawa 1984]
- UDP-glucose + H2O -> glucose-1-phosphate + 5'-UMP (PC-1; product: PC-1); Rattus norvegicus [Uriarte 1995]
- uridylyl-3',5'-adenosine + H2O -> ? (FS-44: bifunctional enzyme: cyclic-ribonucleotide phosphomutase-5'-phosphodiesterase); Aspergillus niger [Chohnan 1994]
- UTP + H2O -> UMP + diphosphate; Homo sapiens [Luthje 1985]

Metals and ions:
- hydrolysis of bis(4-nitrophenyl)phosphate requires the presence of Zn2+. Pre-5RNa processing by enzyme requires additional metal ions; Arabidopsis thaliana [Spaeth 2007]
- no requirement; Aspergillus niger [Fujimoto 1977]
- (NH4)2SO4 (slight activation); Hordeum vulgare [Wang 1993]
- Ca2+; Daucus carota, Rattus norvegicus [Harvey 1970, Cameselle 1984]
- Ca2+ (0.2 mM activity in MAA cells stimulated ca. 2fold, with calmodulin); Homo sapiens [Shimizu 2009]
- Ca2+ (PC-1, activation); Mus musculus, Homo sapiens [Belli 1993, Belli 1994]
- Ca2+ (activates); Homo sapiens [Nadel 2014]
- Ca2+ (activation); Rattus norvegicus, Homo sapiens, Avena sativa, Lactobacillus acidophilus [Futai 1967, Luthje 1985, Udvardy 1970, Sabatini 1969]
- Ca2+ (activation, 50-60 times more stimulatory than Mg2+ or Mn2+); Physarum polycephalum [Robinson 1986]
- Ca2+ (contains 0.41 Ca2+ per protein molecule); Rhizobium leguminosarum [Jonas 2008]
- Ca2+ (dependent on, a calcium sensing receptor (CaSR) activation decreases cAMP and renin release and stimulates calcium calmodulin-activated phosphodiesterase); Mus musculus [Ortiz-Capisano 2009]
- Ca2+ (or Mg2+, basal level required, no significant increase in activity by addition of 0.1 mM Ca2+ or Mg2+); Rattus norvegicus [Henz 2007]
- Ca2+ (slight activation); Bos taurus, Homo sapiens, Beta vulgaris, Hordeum vulgare [Kanno 1989, Ito 1987, Lerch 1972, Wang 1993, Maruyama 1993b]
- Ca2+/calmodulin (increased activity ca. 2.3fold); Mus musculus [Cygnar 2009]
- Co2+ (activation); Homo sapiens, Beta vulgaris, Avena sativa [Ito 1987, Lerch 1972, Luthje 1985, Udvardy 1970]
- Co2+ (no activation); Lactobacillus acidophilus [Sabatini 1969]
- Co2+ (no significant effect); Physarum polycephalum [Robinson 1986]
- Co2+ (slight activation); Rattus norvegicus, Daucus carota [Futai 1967, Harvey 1970]
- Cu2+ (activation); Beta vulgaris [Lerch 1972]
- divalent cations (activation); Rattus norvegicus, Physarum polycephalum, Beta vulgaris, Homo sapiens, Avena sativa [Futai 1967, Robinson 1986, Lerch 1972, Luthje 1985, Udvardy 1970]
- divalent cations (not required for activity); Lupinus luteus [Jakubowski 1983]
- divalent cations (required for activity); Bos taurus, Homo sapiens, Daucus carota, Hordeum vulgare, Avena sativa, Lactobacillus acidophilus, Rattus norvegicus [Kanno 1989, Ito 1987, Harvey 1970, Wang 1993, Udvardy 1970, Sabatini 1969, Cameselle 1984]
- Fe2+ (contains 0.17 Fe2+ per protein molecule); Rhizobium leguminosarum [Jonas 2008]
- K+ (activation with high concentration); Rattus norvegicus [Futai 1967]
- K+ (slight activation); Hordeum vulgare [Wang 1993]
- KCl (activation); Rattus norvegicus [Futai 1967]
- KCl (slight activation); Hordeum vulgare [Wang 1993]
- Mg2+; Daucus carota, Rattus norvegicus [Harvey 1970, Yano 1985, Cameselle 1984]
- Mg2+ (activates); Homo sapiens [Traini 2014, Nadel 2014]
- Mg2+ (activation); Rattus norvegicus, Hordeum vulgare, Homo sapiens, Avena sativa [Futai 1967, Wang 1993, Luthje 1985, Udvardy 1970]
- Mg2+ (not required for activity); Lupinus luteus [Jakubowski 1983]
- Mg2+ (or Ca2+, basal level required, no significant increase in activity by addition of 0.1 mM Ca2+ or Mg2+); Rattus norvegicus [Henz 2007]
- Mg2+ (slight activation); Bos taurus, Physarum polycephalum, Beta vulgaris, Sus scrofa, Homo sapiens, Lactobacillus acidophilus [Kanno 1989, Robinson 1986, Lerch 1972, Razzell 1961b, Maruyama 1993b, Sabatini 1969]
- MgCl2 (activation); Hordeum vulgare [Wang 1993]
- Mn2+; Daucus carota [Harvey 1970]
- Mn2+ (KM value 0.022 mM); Escherichia coli [Miller 2007]
- Mn2+ (Mn2+-dependent phophomonoesterase activity requires two additional amino acid residues compared with Ni2+-dependent phosphomonoester activity. Mn2+-dependent phosphodiesterase activity requires one amino acid residues less than Ni2+-dependent phosphodiesterase activity); Acetivibrio thermocellus [Keppetipola 2007]
- Mn2+ (activates); Escherichia coli [Kuznetsova 2005]
- Mn2+ (activates, KD: 1.3 +/- 0.1 uM); Methanocaldococcus jannaschii [Chen 2004]
- Mn2+ (activation); Halobacterium salinarum, Beta vulgaris, Lactobacillus acidophilus [Fitt 1979, Lerch 1972, Sabatini 1969]
- Mn2+ (activation with low concentrations, 0.05 mM); Rattus norvegicus [Cameselle 1984]
- Mn2+ (contains 0.19 Mn2+ per protein molecule, Mn2+ is the native metal ion); Rhizobium leguminosarum [Jonas 2008]
- Mn2+ (slight activation); Physarum polycephalum [Robinson 1986]
- monovalent cations (activation with high concentrations); Rattus norvegicus [Futai 1967]
- Na+ (activation with high concentration); Rattus norvegicus [Futai 1967]
- Na+ (slight activation); Hordeum vulgare [Wang 1993]
- NaCl (activation); Rattus norvegicus [Futai 1967]
- NaCl (slight activation); Hordeum vulgare [Wang 1993]
- NH4Cl (slight activation); Hordeum vulgare [Wang 1993]
- Ni2+ (activates, KD: 0.28 +/- 0.09 mM); Methanocaldococcus jannaschii [Chen 2004]
- Ni2+ (both Ni2+-dependent phophomonoesterase activity and Ni2+-dependent phosphodiesterase activity require the same seven amino acid residues of the enzyme); Acetivibrio thermocellus [Keppetipola 2007]
- Ni2+ (slight activation); Homo sapiens [Luthje 1985]
- Zn2+; Daucus carota [Harvey 1970]
- Zn2+ (activates); Homo sapiens [Traini 2014]
- Zn2+ (activation); Homo sapiens, Penicillium sp., Beta vulgaris, Avena sativa [Ito 1987, Keller 1987, Lerch 1972, Luthje 1985, Udvardy 1970]
- Zn2+ (contains 0.22 Zn2+ per protein molecule); Rhizobium leguminosarum [Jonas 2008]
- Zn2+ (enzyme carries two zinc ions per active site); Escherichia coli [Miller 2007]
- Zn2+ (high affinity for Zn2+ ions, upon incubation with metal chelators, 0.76 mol Zn2+ ions are retained per mol of enzyme dimer); Arabidopsis thaliana [Spaeth 2007]
- Zn2+ (low concentration, 0.05 mM, 23% activation); Flammulina velutipes [Kurosawa 1984]
- Zn2+ (no activation); Lactobacillus acidophilus [Sabatini 1969]
- Zn2+ (physiologically bound); Homo sapiens [Luthje 1985]
- Zn2+ (required for activity); Homo sapiens, Rattus norvegicus [Maruyama 1993b, Cameselle 1984]
- Zn2+ (required for reactivation of enzyme after treatment with EDTA); Rattus norvegicus [Asensio 2007]
- Zn2+ (required, both isozymes); Rattus norvegicus [Garcia-Nieto 2001]
- Zn2+ (the catalytic binding site of NPP1 contains two Zn2+ ions); Homo sapiens [Nadel 2014]

References:
[Futai 1967] Futai, M.; Mizuno, D. A new phosphodiesterase forming nucleoside 5'-monophosphate from rat liver. Its partial purification and substrate specificity for nicotinamide adenine dinucleotide and oligonucleotides (1967), J. Biol. Chem., 242, 5301-5307.
[Sakura 1998] Sakura, H.; Nagashima, S.; Nakashima, A.; Maeda, M. Characterization of fetal serum 5'-nucleotide phosphodiesterase: A novel function as a platelet aggregation inhibitor in fetal circulation (1998), Thromb. Res., 91, 83-89.
[Kanno 1989] Kanno, C.; Ohmura, Y.; Yanagisawa, H. Comparative study of the enzymatic properties of phosphodiesterases I from the plasma membrane of lactating bovine mammary gland and bovine milk fat globule membrane (1989), Agric. Biol. Chem., 53, 607-613.
[Fukazawa 1988] Fukazawa, H.; Nishimura, T.; Tanaka, N.; Suzuki, H. 5'-Nucleotide phosphodiesterase and alkaline phosphatase in tumor cells: evidence for existence of novel species in the cytosol (1988), Biochim. Biophys. Acta, 966, 99-106.
[Fukazawa 1985] Fukazawa, H.; Suzuki, H.; Tanaka, N. A novel tumor-associated molecular species of 5'-nucleotide phosphodiesterase (1985), Biochem. Biophys. Res. Commun., 130, 1072-1077.
[Ito 1987] Ito, K.; Yamamoto, T.; Minamiura, N. Phosphodiesterase I in human urine: purification and characterization of the enzyme (1987), J. Biochem., 102, 359-367.
[Keller 1987] Keller, R.; Schlingmann, M.; Woernle, R. Production of 5'-ribonucleotides using immobilized 5'-phosphodiesterase (1987), Methods Enzymol., 136, 517-522.
[Robinson 1986] Robinson, A.K.; Barnes, L.D. Three diadenosine 5',5'''-P1,P4-tetraphosphate hydrolytic enzymes from Physarum polycephalum with differential effects by calcium: a specific dinucleoside polyphosphate pyrophosphohydrolase, a nucleotide pyrophosphatase, and a phosphodiesterase (1986), Arch. Biochem. Biophys., 248, 502-515.
[Jakubowski 1983] Jakubowski, H.; Guranowski, A. Enzymes hydrolyzing ApppA and/or AppppA in higher plants. Purification and some properties of diadenosine triphosphatase, diadenosine tetraphosphatase, and phosphodiesterase from yellow lupin (Lupinus luteus) seeds (1983), J. Biol. Chem., 258, 9982-9989.
[Fitt 1979] Fitt, P.S.; Baddoo, P. Separation and purification of the alkaline phosphatase and a phosphodiesterase from Halobacterium cutirubrum (1979), Biochem. J., 181, 347-353.
[Fujimoto 1977] Fujimoto, M.; Fujiyama, K.; Midorikawa, Y.; Fujishima, T.; Kuninaka, A.; Yoshino, H. Properties of 5'-phosphodiesterase from Aspergillus niger (1977), Agric. Biol. Chem., 41, 737-744.
[Lerch 1972] Lerch, B.; Wolf, G. Isolation of phosphodiesterase from sugar beet leaves (1972), Biochim. Biophys. Acta, 258, 206-218.
[Harvey 1970] Harvey, C.L.; Olson, K.C.; Wright, R. Further purification and properties of phosphodiesterase from the carrot (1970), Biochemistry, 9, 921-925.
[Razzell 1961a] Razzell, W.E. Tissue and intracellular distribution of two phophodiesterases (1961), J. Biol. Chem., 236, 3028-3030.
[Razzell 1961b] Razzell, W.E. Partial purification and properties of phosphodiesterase I from hog kidney (1961), J. Biol. Chem., 236, 3031-3036.
[Hawley 1983] Hawley, D.M.; Crisp, M.; Hodes, M.E. The synthesis of 4-methylumbelliferyl phenylphosphonate and its use in an improved method for the zymogram analysis of phosphodiesterase I (1983), Anal. Biochem., 129, 522-528.
[Hawley 1984] Hawley, D.M.; Schulz, A.R.; Hodes, M.E. A comparative kinetic analysis of six substrates widely used for the detection and quantitation of phosphodiesterase I (1984), Enzyme, 32, 105-109.
[Wang 1993] Wang, A.Y.; Juang, R.H.; Chang, C.T.; Sung, H.Y. Purification and characterization of 5'-phosphodiesterase from barley rootlets (1993), Biochem. Mol. Biol. Int., 29, 1095-1102.
[Maruyama 1993b] Maruyama, E.; Takashima, S. Characterization of over-expressed alkaline phosphodiesterase I in tumor-derived fibroblasts from patients with neurofibromatosis (1993), Cell Biochem. Funct., 11, 271-277.
[Chohnan 1994] Chohnan, S.; Nagata, T.; Midorikawa, Y. Purification and characterization of a novel bifunctional enzyme, cyclic-ribonucleotide phosphomutase-5'-phosphodiesterase, from Aspergillus niger (1994), Biosci. Biotechnol. Biochem., 58, 250-255.
[Belli 1993] Belli, S.I.; van Driel, I.R.; Goding, J.W. Identification and characterization of a soluble form of the plasma cell membrane glycoprotein PC-1 (5'-nucleotide phosphodiesterase) (1993), Eur. J. Biochem., 217, 421-428.
[Belli 1994] Belli, S.I.; Goding, J.W. Biochemical characterization of human PC-1, an enzyme possessing alkaline phosphodiesterase I and nucleotide pyrophosphatase activities (1994), Eur. J. Biochem., 226, 433-443.
[Uriarte 1995] Uriarte, M.; Stalmans, W.; Hickman, S.; Bollen, M. Regulation of purified hepatic PC-1 (phosphodiesterase-I/nucleotide pyrophosphatase) by threonine auto(de)phosphorylation and by binding of acidic fibroblast growth factor (1995), Biochem. J., 306, 271-277.
[Stefanovic 1995] Stefanovic, V.; Vlahovic, P.; Ardaillou, R. Characterization and control of expression of cell surface alkaline phosphodiesterase I activity in rat mesangial glomerular cells (1995), Renal Physiol. Biochem., 18, 12-20.
[Luthje 1985] Luthje, J.; Ogilvie, A. Catabolism of Ap3A and Ap4A in human plasma. Purification and characterization of a glycoprotein complex with 5'-nucleotide phosphodiesterase activity (1985), Eur. J. Biochem., 149, 119-127.
[Culp 1985] Culp, J.S.; Blytt, H.J.; Hermodson, M.; Butler, L.G. Amino acid sequence of the active site peptide of bovine intestinal 5'-nucleotide phosphodiesterase and identification of the active site residue as threonine (1985), J. Biol. Chem., 260, 8320-8324.
[Kelly 1975] Kelly, S.J.; Dardinger, D.E.; Butler, L.G. Hydrolysis of phosphonate esters catalyzed by 5'nucleotide phosphodiesterase (1975), Biochemistry, 14, 4983-4988.
[Kelly 1977] Kelly, S.J.; Butler, L.G. Enzymic hydrolysis of phosphonate esters. Reaction mechanism of intestinal 5'-nucleotide phosphodiesterase (1977), Biochemistry, 16, 1102-1104.
[Udvardy 1970] Udvardy, J.; Marre, E.; Farkas, G.L. Purification and properties of a phosphodiesterase from Avena leaf tissues (1970), Biochim. Biophys. Acta, 206, 392-403.
[Sabatini 1969] Sabatini, Z.J.; Hotchkiss, R.D. Preparation of an exonuclease from Lactobacillus which releases 5'-mononucleotides from polynucleotides (1969), Biochemistry, 8, 4831-4837.
[Razzell 1963] Razzell, W.E. Phosphodiesterases (1963), Methods Enzymol., 6, 236-258.
[Yano 1985] Yano, T.; Funakoshi, I.; Yamashina, I. Purification and properties of nucleotide pyrophosphatase from human placenta (1985), J. Biochem., 98, 1097-1107.
[Wilson 1975] Wilson, C.M. Plant nucleases (1975), Annu. Rev. Plant Physiol., 26, 187-208.
[Kurosawa 1984] Kurosawa, S.i.; Hayashi, M.; Ishizawa, H. Purification and properties of alkaline phosphodiesterase from the fruit body of Flammulina velutipes (1984), Agric. Biol. Chem., 48, 299-305.
[Cameselle 1984] Cameselle, J.C.; Costas, M.J.; Sillero, M.A.G.; Sillero, A. Two low Km hydrolytic activities on dinucleoside 5',5'''-P1,P4-tetraphosphates in rat liver. Characterization as the specific dinucleoside tetraphosphatase and a phosphodiesterase-I-like enzyme (1984), J. Biol. Chem., 259, 2879-2885.
[Picher 2000] Picher, M.; Boucher, R.C. Biochemical evidence for an ecto alkaline phosphodiesterase I in human airways (2000), Am. J. Respir. Cell Mol. Biol., 23, 255-261.
[Deoda 2003] Deoda, A.J.; Singhal, R.S. 5'-Phosphodiesterase (5'-PDE) from germinated barley for hydrolysis of RNA to produce flavour nucleotides (2003), Biores. Technol., 88, 245-250.
[Garcia-Nieto 2001] Garcia-Nieto, R.M.; Jose, E.S.; Martin-Nieto, J.; Villalobo, A. Characterization of a new plasma membrane-associated ecto-5'-phosphodiesterase/nucleotide-pyrophosphatase from rat hepatocarcinoma AS-30D cells (2001), J. Physiol. Biochem., 57, 31-40.
[Kuznetsova 2005] Kuznetsova, E.; Proudfoot, M.; Sanders, S.A.; Reinking, J.; Savchenko, A.; Arrowsmith, C.H.; Edwards, A.M.; Yakunin, A.F. Enzyme genomics: Application of general enzymatic screens to discover new enzymes (2005), FEMS Microbiol. Rev., 29, 263-279.
[Chen 2004] Chen, S.; Yakunin, A.F.; Kuznetsova, E.; Busso, D.; Pufan, R.; Proudfoot, M.; Kim, R.; Kim, S.H. Structural and Functional Characterization of a Novel Phosphodiesterase from Methanococcus jannaschii (2004), J. Biol. Chem., 279, 31854-31862.
[Fuerstenau 2006] Fuerstenau, C.R.; Trentin, D.d.S.; Barreto-Chaves, M.L.; Sarkis, J.J. Ecto-nucleotide pyrophosphatase/phosphodiesterase as part of a multiple system for nucleotide hydrolysis by platelets from rats: kinetic characterization and biochemical properties (2006), Platelets, 17, 84-91.
[Henz 2007] Henz, S.L.; Fuerstenau, C.R.; Chiarelli, R.A.; Sarkis, J.J. Kinetic and biochemical characterization of an ecto-nucleotide pyrophosphatase/phosphodiesterase (EC 3.1.4.1) in cells cultured from submandibular salivary glands of rats (2007), Arch. Oral Biol., 52, 916-923.
[Spaeth 2007] Spaeth, B.; Settele, F.; Schilling, O.; DAngelo, I.; Vogel, A.; Feldmann, I.; Meyer-Klaucke, W.; Marchfelder, A. Metal requirements and phosphodiesterase activity of tRNase Z enzymes (2007), Biochemistry, 46, 14742-14750.
[Ruecker 2007] Ruecker, B.; Almeida, M.E.; Libermann, T.A.; Zerbini, L.F.; Wink, M.R.; Sarkis, J.J. Biochemical characterization of ecto-nucleotide pyrophosphatase/phosphodiesterase (E-NPP, E.C. 3.1.4.1) from rat heart left ventricle (2007), Mol. Cell. Biochem., 306, 247-254.
[Asensio 2007] Asensio, A.C.; Rodriguez-Ferrer, C.R.; Castaneyra-Perdomo, A.; Oaknin, S.; Rotllan, P. Biochemical analysis of ecto-nucleotide pyrophosphatase phosphodiesterase activity in brain membranes indicates involvement of NPP1 isoenzyme in extracellular hydrolysis of diadenosine polyphosphates in central nervous system (2007), Neurochem. Int., 50, 581-590.
[Keppetipola 2007] Keppetipola, N.; Shuman, S. Characterization of the 2,3 cyclic phosphodiesterase activities of Clostridium thermocellum polynucleotide kinase-phosphatase and bacteriophage lambda phosphatase (2007), Nucleic Acids Res., 35, 7721-7732.
[Dhule 2006] Dhule, S.S.; Shetty, P.R.; Iyer, J.L.; Singhal, R.S. Purification and characterization of 5-phosphodiesterase from germinated barley (2006), Process Biochem., 41, 1899-1902.
[Miller 2007] Miller, D.J.; Shuvalova, L.; Evdokimova, E.; Savchenko, A.; Yakunin, A.F.; Anderson, W.F. Structural and biochemical characterization of a novel Mn2+-dependent phosphodiesterase encoded by the yfcE gene (2007), Protein Sci., 16, 1338-1348.
[Lassila 2008] Lassila, J.K.; Herschlag, D. Promiscuous sulfatase activity and thio-effects in a phosphodiesterase of the alkaline phosphatase superfamily (2008), Biochemistry, 47, 12853-12859.
[Hatch 2009] Hatch, N.E.; Franceschi, R.T. Osteoblast differentiation stage-specific expression of the pyrophosphate-generating enzyme PC-1 (2009), Cells Tissues Organs, 189, 65-69.
[Deikus 2008] Deikus, G.; Condon, C.; Bechhofer, D.H. Role of Bacillus subtilis RNase J1 endonuclease and 5'-exonuclease activities in trp leader RNA turnover (2008), J. Biol. Chem., 283, 17158-17167.
[Jonas 2008] Jonas, S.; van Loo, B.; Hyvoenen, M.; Hollfelder, F. A new member of the alkaline phosphatase superfamily with a formylglycine nucleophile: structural and kinetic characterisation of a phosphonate monoester hydrolase/phosphodiesterase from Rhizobium leguminosarum (2008), J. Mol. Biol., 384, 120-136.
[Yang 2009] Yang, X.C.; Sullivan, K.D.; Marzluff, W.F.; Dominski, Z. Studies of the 5' exonuclease and endonuclease activities of CPSF-73 in histone pre-mRNA processing (2009), Mol. Cell. Biol., 29, 31-42.
[Laddha 2009] Laddha, S.S.; Bhatnagar, S.P. A new therapeutic approach in Parkinsons disease: some novel quinazoline derivatives as dual selective phosphodiesterase 1 inhibitors and anti-inflammatory agents (2009), Bioorg. Med. Chem., 17, 6796-6802.
[Ortiz-Capisano 2009] Ortiz-Capisano, M.C.; Liao, T.D.; Ortiz, P.A.; Beierwaltes, W.H. Calcium-dependent phosphodiesterase 1C inhibits renin release from isolated juxtaglomerular cells (2009), Am. J. Physiol. Regul. Integr. Comp. Physiol., 297, R1469-R1476.
[Shimizu 2009] Shimizu, K.; Murata, T.; Watanabe, Y.; Sato, C.; Morita, H.; Tagawa, T. Characterization of phosphodiesterase 1 in human malignant melanoma cell lines (2009), Anticancer Res., 29, 1119-1122.
[Cygnar 2009] Cygnar, K.D.; Zhao, H. Phosphodiesterase 1C is dispensable for rapid response termination of olfactory sensory neurons (2009), Nat. Neurosci., 12, 454-462.
[Lebedeva 2013] Lebedeva, N.A.; Rechkunova, N.I.; Ishchenko, A.A.; Saparbaev, M.; Lavrik, O.I. The mechanism of human tyrosyl-DNA phosphodiesterase 1 in the cleavage of AP site and its synthetic analogs (2013), DNA Repair, 12, 1037-1042.
[Traini 2014] Traini, M.; Quinn, C.M.; Sandoval, C.; Johansson, E.; Schroder, K.; Kockx, M.; Meikle, P.J.; Jessup, W.; Kritharides, L. Sphingomyelin phosphodiesterase-like 3A (SMPDL3A) is a novel nucleotide phosphodiesterase regulated by cholesterol in human macrophages (2014), J. Biol. Chem., 289, 32895-32913.
[Nadel 2014] Nadel, Y.; Lecka, J.; Gilad, Y.; Ben-David, G.; Foerster, D.; Reiser, G.; Kenigsberg, S.; Camden, J.; Weisman, G.A.; Senderowitz, H.; Sevigny, J.; Fischer, B. Highly potent and selective ectonucleotide pyrophosphatase/phosphodiesterase I inhibitors based on an adenosine 5-(alpha or gamma)-thio-(alpha,beta- or beta,gamma)-methylenetriphosphate scaffold (2014), J. Med. Chem., 57, 4677-4691.